Systematic Review of the Kynurenine Pathway and Psychoneurological Symptoms Among Adult Cancer Survivors
Systematic Review of the Kynurenine Pathway and Psychoneurological Symptoms Among Adult Cancer Survivors. Hongjin Li, et al. Biol Res Nurs. 2020 Oct;22(4):472-484. PMC7708728, F1

Conceptual diagram of effects of inflammatory and hypothalamic-pituitary-adrenal (HPA)-axis activation on tryptophan and kynurenine pathways. Cancer and cancer treatment can activate inflammation and the HPA axis, which results in increased levels of inflammatory cytokines and cortisol. Stimulated by inflammatory cytokines and cortisol, the rate-limiting enzymes IDO and TDO are induced and catabolize tryptophan to kynurenine. CRP = C-reactive protein; IDO = indoleamine 2,3-dioxygenase 1; IFN-ϒ = interferon gamma; IL = interleukin; KAT = kynurenine aminotransferase; KMO = kynurenine monooxygenase; TDO = tryptophan 2,3-dioxygenase; TNF = tumor necrosis factor.

Possible Homo sapiens genes, matched automatically to the figure's text: TNF, CRP, KMO
